Methanofuran biosynthesis: steps and enzymes across species

Class: Cofactor biosynthesis. Curated in 25 organisms.

Members:
- Probable L-tyrosine/L-aspartate decarboxylase (EC 4.1.1.11, 4.1.1.25), 20 proteins: L-tyrosine + H(+) = tyramine + CO2; L-aspartate + H(+) = beta-alanine + CO2
- (5-formylfuran-3-yl)methyl phosphate synthase (EC 4.2.3.153), 14 proteins: 2 D-glyceraldehyde 3-phosphate = 4-(hydroxymethyl)-2-furancarboxaldehyde phosphate + phosphate + 2 H2O
- Tyramine--L-glutamate ligase (EC 6.3.4.24), 2 proteins: tyramine + L-glutamate + ATP = gamma-L-glutamyltyramine + ADP + phosphate + H(+)
- (4-{4-[2-(gamma-L-glutamylamino)ethyl]phenoxymethyl}furan-2-yl)methanamine synthase (EC 2.5.1.131), 2 proteins: gamma-L-glutamyltyramine + [5-(aminomethyl)furan-3-yl]methyl diphosphate = (4-{4-[2-(gamma-L-glutamylamino)ethyl]phenoxymethyl}furan-2-yl)methanamine + diphosphate
- L-tyrosine/L-aspartate decarboxylase (EC 4.1.1.11, 4.1.1.25), 1 protein: L-tyrosine + H(+) = tyramine + CO2; L-aspartate + H(+) = beta-alanine + CO2
- (5-formylfuran-3-yl)methyl phosphate transaminase (EC 2.6.1.108), 1 protein: 4-(hydroxymethyl)-2-furancarboxaldehyde phosphate + L-alanine = [5-(aminomethyl)-3-furyl]methyl phosphate + pyruvate
- [5-(aminomethyl)furan-3-yl]methyl phosphate kinase (EC 2.7.4.31), 1 protein: [5-(aminomethyl)-3-furyl]methyl phosphate + ATP = [5-(aminomethyl)furan-3-yl]methyl diphosphate + ADP
